Pathway figure: signaling pathways triggered by L1CAM
Paper: L1CAM. Helena Kiefel, et al. Cell Adh Migr. 2012 Jul 1;6(4):374-384. PMC3478260, F4
Text mining of the figure suggests these Homo sapiens genes: L1CAM, ILK, SRC

Caption: Figure 4. L1CAM can trigger different signaling pathways. Schematic illustration of distinct signaling pathways triggered by L1CAM due to the interacting with different binding partners. (A) L1CAM homophilic interactions promote static cell-cell binding and trigger predominantly the MAPK pathway. This signaling can be modulated by interactions with growth factor receptors (GFR). (B) The binding of L1CAM to integrins triggers NFκB activation and renders cells more motile and invasive. Cleavage of L1CAM from the membrane generates soluble L1CAM. The intracellular fragment L1-ICD can translocate into the nucleus and activate gene transcription. (C) Upregulation of L1CAM by TGF-β allows L1CAM-integrin downstream signaling via FAK-Src. This pathway induces production and release of IL-1β that in turn activates NFκB via binding to the IL-1 receptor (IL-1RI).
